# NPM1
Type: protein
Organism: Homo sapiens
Identifier: P06748
Protein name: Nucleophosmin

Curated causal relations that act on it:
1. USP36 (Ubiquitin carboxyl-terminal hydrolase 36) stabilizes NPM1 by deubiquitination.
  Evidence (PMID 19208757; Homo sapiens, HeLa cell): USP36 deubiquitylated the nucleolar proteins nucleophosmin/B23 and fibrillarin, and stabilized them by counteracting ubiquitylation-mediated proteasomal degradation.
2. ATM (Serine-protein kinase ATM) up-regulates the activity of NPM1 by phosphorylation.
  Evidence (PMID 21499441; Homo sapiens): In addition to Serine 125, ATM may also phosphorylate other sites on NPM.
3. CHUK (Inhibitor of nuclear factor kappa-B kinase subunit alpha) up-regulates the activity of NPM1 by phosphorylation at Ser125 (AVEEDAEsEDEEEED).
  Evidence (PMID 24290756; Homo sapiens): S125A and a delta form lacking the aa 119-195 region completely abolished NPM phosphorylation by IKKalpha (XREF_FIG), suggesting that IKKalpha phosphorylates S125 of NPM. We found that TNFalpha treatment induced IKKalpha phosphorylation and increased NPM hexamers, which were correlated with increased NPM phosphorylation (XREF_FIG).
4. PLK1 (Serine/threonine-protein kinase PLK1) up-regulates NPM1 by phosphorylation at Ser4 (sMDMDMSP).
  Evidence (PMID 15190079; Homo sapiens, HeLa cell): Phosphorylated at ser-4 by plk1 and plk2. Phosphorylation at ser-4 by plk2 in s phase is required for centriole duplication and is sufficient to trigger centriole replication. Phosphorylation at ser-4 by plk1 takes place during mitosis.
5. PLK2 (Serine/threonine-protein kinase PLK2) up-regulates NPM1 by phosphorylation at Ser4 (sMDMDMSP).
  Evidence (PMID 15190079; Homo sapiens, HeLa cell): Phosphorylated at ser-4 by plk1 and plk2. Phosphorylation at ser-4 by plk2 in s phase is required for centriole duplication and is sufficient to trigger centriole replication. Phosphorylation at ser-4 by plk1 takes place during mitosis.
6. CDKN2A (Tumor suppressor ARF) destabilizes NPM1 by binding.
  Evidence (PMID 14636574; Homo sapiens): The Arf-NPM interaction seems to be critical in regulating the stability of both proteins. Arf, in fact, induces polyubiquitination and degradation of NPM and inhibits its effects on ribogenesis (18). NPM, instead, protects Arf from degradation and, surprisingly, antagonizes its ability to inhibit cell division
7. DUSP3 (Dual specificity protein phosphatase 3) down-regulates the activity of NPM1 by dephosphorylation.
  Evidence (PMID 33777934; Homo sapiens): In the absence of DUSP3, these three residues remain phosphorylated and favor the dissociation equilibrium of NPM homo-oligomerization and/or its association with ARF, therefore promoting an early nuc Therefore, here we focused on the molecular mechanisms used by DUSP3-NPM interaction to affect the abovementioned cellular responses and found out that DUSP3 dephosphorylates three tyrosine residues (Y29, Y67, and Y271) of NPM.
8. AKT1 (RAC-alpha serine/threonine-protein kinase) down-regulates the activity of NPM1 by phosphorylation at Ser48 (QLSLRTVsLGAGAKD).
  Evidence (PMID 25071014; Homo sapiens, T-24 cell): We find that AKT phosphorylation of NPM-Ser48 prevents oligomerization that results in nucleoplasmic localization of ARF, constitutive MDM2 inhibition and stabilization of p53.
9. CDK1 (Cyclin-dependent kinase 1) down-regulates the activity of NPM1 by phosphorylation at Thr234 (SFKKQEKtPKTPKGP), Thr237 (KQEKTPKtPKGPSSV), Thr199 (VKKSIRDtPAKNAQK); acting in CyclinB/CDK1.
  Evidence (PMID 14670079; Homo sapiens): We have recently found that nucleophosmin (npm/b23), a phosphoprotein primarily found in nucleolus, associates with unduplicated centrosomes and is a direct substrate of cdk2-cyclin e in centrosome duplication.
  Evidence (PMID 12058066; Homo sapiens): Both subtypes of B23 proteins were phosphorylated during mitosis by cyclin B/cdc2. The RNA binding activity of B23.1 was repressed through cyclin B/cdc2-mediated phosphorylation at specific sites in B23. Thus, the RNA binding activity of B23.1 is stringently modulated by its phosphorylation and subtype association.
  Evidence (PMID 14670079; Homo sapiens): We further demonstrate that phospho-mkk1/mkk2 antibodies recognize npm on the c-terminal region, which is phosphorylated by cdc2 (cell division control kinase-2) during g2/m-phase. biochemical and immunocytochemistry analyses verified that the phospho-mkk1/mkk2 antibodies cross-reacted with npm that was phosphorylated at thr234 and thr237 during g2/m-phase, which are the same sites that are targeted by cdc2 (cell division cycle protein-2) during mitosis.
  Evidence (PMID 12058066; Homo sapiens): However, under the experimental conditions used here, the t199 residue was the most likely candidate to be phosphorylated by cyclin b/cdc2 these results strongly support the concept that the rna binding activity of b23.1 is inactivated by cyclin b/cdc2-mediated phosphorylation.
  Evidence (PMID 11278991; Mus musculus): CDK1-cyclin B phosphorylates NPM/B23 on Thr234.
10. CDK2 (Cyclin-dependent kinase 2) down-regulates the activity of NPM1 by phosphorylation at Thr234 (SFKKQEKtPKTPKGP); acting in CyclinE/CDK2.
  Evidence (PMID 11278991; Mus musculus): We have recently found that nucleophosmin (npm/b23), a phosphoprotein primarily found in nucleolus, associates with unduplicated centrosomes and is a direct substrate of cdk2-cyclin e in centrosome duplication. Upon phosphorylation by CDK2-cyclin E, NPM/B23 dissociates from centrosomes, which is a prerequisite step for centrosomes to initiate duplication.
  Evidence (PMID 12058066; Homo sapiens): Both subtypes of B23 proteins were phosphorylated during mitosis by cyclin B/cdc2. The RNA binding activity of B23.1 was repressed through cyclin B/cdc2-mediated phosphorylation at specific sites in B23. Thus, the RNA binding activity of B23.1 is stringently modulated by its phosphorylation and subtype association.
11. CyclinB/CDK1 (complex: CDK1, CCNB1) down-regulates the activity of NPM1 by phosphorylation at Thr234 (SFKKQEKtPKTPKGP), Thr237 (KQEKTPKtPKGPSSV), Thr199 (VKKSIRDtPAKNAQK).
  Evidence (PMID 12058066; Homo sapiens): Both subtypes of B23 proteins were phosphorylated during mitosis by cyclin B/cdc2. The RNA binding activity of B23.1 was repressed through cyclin B/cdc2-mediated phosphorylation at specific sites in B23. Thus, the RNA binding activity of B23.1 is stringently modulated by its phosphorylation and subtype association.
  Evidence (PMID 12058066; Homo sapiens): However, under the experimental conditions used here, the t199 residue was the most likely candidate to be phosphorylated by cyclin b/cdc2 these results strongly support the concept that the rna binding activity of b23.1 is inactivated by cyclin b/cdc2-mediated phosphorylation.
12. CyclinE/CDK2 (complex: CCNE2, CDK2) down-regulates the activity of NPM1 by phosphorylation at Thr199 (VKKSIRDtPAKNAQK), Thr234 (SFKKQEKtPKTPKGP).
  Evidence (PMID 11278991): Here, we identified that threonine 199 (Thr(199)) of NPM/B23 is the major phosphorylation target site of CDK2-cyclin E in vitro, and the same site is phosphorylated in vivo. NPM/B23 binds specifically to unduplicated centrosomes and loses its centrosome binding activity when phosphorylated by CDK2-cyclin E
  Evidence (PMID 14670079; Homo sapiens): We have recently found that nucleophosmin (npm/b23), a phosphoprotein primarily found in nucleolus, associates with unduplicated centrosomes and is a direct substrate of cdk2-cyclin e in centrosome duplication.
  Evidence (PMID 12058066; Homo sapiens): Both subtypes of B23 proteins were phosphorylated during mitosis by cyclin B/cdc2. The RNA binding activity of B23.1 was repressed through cyclin B/cdc2-mediated phosphorylation at specific sites in B23. Thus, the RNA binding activity of B23.1 is stringently modulated by its phosphorylation and subtype association.
  Evidence (PMID 11278991; Homo sapiens): We have recently found that nucleophosmin (npm/b23), a phosphoprotein primarily found in nucleolus, associates with unduplicated centrosomes and is a direct substrate of cdk2-cyclin e in centrosome duplication.
13. RNF144B (E3 ubiquitin-protein ligase RNF144B) destabilizes NPM1 by ubiquitination.
  Evidence (PMID 20864535; Homo sapiens, lymphoblast): NPMc degradation was mediated by the ubiquitin-proteasome pathway involving the IBR-type RING-finger E3 ubiquitin ligase IBRDC2, and genetic correction of FA-A or FA-C lymphoblasts prevented NPMc ubiquitination. As shown in Fig. 4C, knockdown of IBRDC2, an IBR-type RING-finger E3 ubiquitin ligase (21), significantly reduced NPMc ubiquitination and restored NPMc stability in FA-A cells
14. CDK1 (Cyclin-dependent kinase 1) acts, with unknown effect, on NPM1 by phosphorylation at Ser70 (EAMNYEGsPIKVTLA).
  Evidence (PMID 19933706; Homo sapiens): Simultaneous inactivation of two cdk phosphorylation sites at ser10 and ser70 (npm-aa) induced g(2)/m cell cycle arrest, phosphorylation of cdk1 at tyr15 (cdc2(tyr15)) and increased cytoplasmic accumulation of cdc25c.
15. CDK2 (Cyclin-dependent kinase 2) acts, with unknown effect, on NPM1 by phosphorylation at Ser70 (EAMNYEGsPIKVTLA).
  Evidence (PMID 19933706; Homo sapiens, leukemia cell): Simultaneous inactivation of two cdk phosphorylation sites at ser10 and ser70 (npm-aa) induced g(2)/m cell cycle arrest, phosphorylation of cdk1 at tyr15 (cdc2(tyr15)) and increased cytoplasmic accumulation of cdc25c.